A compound

Properties:
* Formula: C15H8F3NO3
* Exact mass: 307.0456
* Mol weight: 307.2241

Name of this compound: 2,2,2-Trifluoro-N-(6-oxo-6H-dibenzo[b,d]pyran-2-yl)acetamide
KEGG compound C15394
Also called: 6-(2,2,2-Trifluoroacetamide)-3,4-benzocoumarin

Cross-references:
* PubChem: 17396391
* ChEBI: 79895
* NIKKAJI: J2.794.336E
